One subsystem of Escherichia coli str. B substr. BL21(DE3) (BioModels MODEL2408040002), a genome-scale metabolic model of Escherichia coli: 8 reactions and 8 genes.
The model assigns no subsystems; reactions are grouped by the KEGG pathway of their KEGG reaction, so a group may be only a fragment of its pathway.

- ATP + D-Glucose 1-phosphate + H+ -> ADPglucose + Diphosphate in the cytosol. Glucose-1-phosphate adenylyltransferase (EC 2.7.7.27), encoded by glgC.
- H2O + Alpha,alpha'-Trehalose 6-phosphate -> D-Glucose 6-phosphate + D-Glucose in the cytosol. Trehalose-6-phosphate hydrolase (EC 3.2.1.122, 3.2.1.93), encoded by treC.
- H2O + Alpha,alpha'-Trehalose 6-phosphate -> Phosphate + Trehalose in the cytosol. Trehalose-phosphatase (EC 3.1.3.12), encoded by otsB.
- H2O + Trehalose -> 2 D-Glucose in the cytosol. Alpha,alpha-trehalase (EC 3.2.1.28), encoded by treF.
- D-Glucose 1-phosphate + H+ + UTP -> Diphosphate + UDPglucose in the cytosol. UTP-glucose-1-phosphate uridylyltransferase (irreversible) (EC 2.7.7.64, 2.7.7.9), encoded by galU.
- H2O + 2 NAD+ + UDPglucose -> 3 H+ + 2 NADH + UDP-D-glucuronate in the cytosol. UDPglucose 6-dehydrogenase (EC 1.1.1.22), encoded by ugd.
- H2O + Trehalose -> 2 D-Glucose in the periplasm. Alpha,alpha-trehalase (periplasm) (EC 3.2.1.28), encoded by treA.
- H2O + UDPglucose -> D-Glucose 1-phosphate + 2 H+ + UMP in the periplasm. UDPglucose pyrophosphohydrolase (EC 3.6.1.45, 3.6.1.8, 3.6.1.9), encoded by ushA.

Genes: glgC, treC, treF, otsB, galU, ugd, treA, ushA

Subsystem: Starch and sucrose metabolism